Regulated entity: TRIM6
Type: protein
Organism: Homo sapiens
Identifier: Q9C030
Protein name: Tripartite motif-containing protein 6

Curated causal relations that act on it:
Ub:E2 (complex: E2 conjugating enzyme, Ubiquitin) up-regulates the activity of TRIM6 by ubiquitination.
  Evidence (PMID 34199813; Homo sapiens): The ubiquitination process is mediated sequentially by three classes of enzymes consisting of a Ub-activating enzyme E1, a Ub-conjugating enzyme E2, and a Ub ligase E3. Ub is first activated by E1 in an adenosine 5′-triphosphate (ATP)-dependent manner t